Fa2h (Fatty acid 2-hydroxylase, Q5MPP0), Mus musculus
=====================================================

Lipid metabolism enzyme curated in SwissLipids (SLP:000000363). Curated reactions: 1.

1. 2 [Fe(II)-cytochrome b5] + a 1,2-saturated fatty acid + 2 H(+) + O2 => 2 [Fe(III)-cytochrome b5] + a 2-hydroxy fatty acid + H2O (RHEA:39984)